MNXR206272: reaction in the MetaNetX namespace

Reaction: R total 2 position + 1-tetracosanoyl-sn-glycero-3-phosphocholine = Phosphatidylcholine + H2O
Not balanced or not checked.
Compounds:
- R total 2 position (MNXM1563867; vmhM:Rtotal2), CO2*, charge -1, SMILES [*]C(=O)[O-]
- 1-tetracosanoyl-sn-glycero-3-phosphocholine (MNXM60768; chebi:86260), C32H66NO7P, charge 0, SMILES CCCCCCCCCCCCCCCCCCCCCCCC(=O)OC[C@@H](O)COP(=O)([O-])OCC[N+](C)(C)C
- Phosphatidylcholine (MNXM1564056; vmhM:pchol_hs), C10H18NO8P*2, charge 0, SMILES [*]C(=O)OCC(COP(=O)([O-])OCC[N+](C)(C)C)OC([*])=O
- H2O (WATER; mnx:WATER), H2O, charge 0, SMILES [H]O[H]

The same reaction in each source database:
- VMH PCHOLN24_HSPLA2: Water + Phosphatidylcholine => h + R total 2 position + 1-Lignocericylglycerophosphocholine (24:0), Lysopc A C24
